BioModels MODEL1909240002: Kim2014 - Tumor model under immune suppression

Publication: PMID 25140193

its a mathematical model explaining the impact of chemotherapy and immunotherpay together on Tumor cells involving cytokines like Il2, IL10 and TGFbeta, immune cells like CD4+ T cells, CD8+ T cells, Memory T cells, NK cells, dendrtic cells. This model is based on the previous model published by Robertson-Tessi M 2012 (PMID:22051568).
Publication: Optimal treatment strategy for a tumor model under immune suppression. | Kim KS, Cho G, Jung IH | Computational and mathematical methods in medicine , 1/ 2014 , Volume 2014 , pages: 206287 , PubMed ID: 25140193 | Department of Mathematics, Pusan National University, Busan 609-735, Republic of Korea. | We propose a mathematical model describing tumor-immune interactions under immune suppression. These days evidences indicate that the immune suppression related to cancer contributes to its progression. The mathematical model for tumor-immune interactions would provide a new methodology for more sophisticated treatment options of cancer. To do this we have developed a system of 11 ordinary differential equations including the movement, interaction, and activation of NK cells, CD8(+)T-cells, CD4(+)T cells, regulatory T cells, and dendritic cells under the presence of tumor and cytokines and the immune interactions. In addition, we apply two control therapies, immunotherapy and chemotherapy to the model in order to control growth of tumor. Using optimal control theory and numerical simulations, we obtain appropriate treatment strategies according to the ratio of the cost for two therapies, which suggest an optimal timing of each administration for the two types of models, without and with immunosuppressive effects. These results mean that the immune suppression can have an influence on treatment strategies for cancer.

Compartments: Tumor Microenvironment (size 1)

Species
- Tumor_cells: initial 1
- NK_cells: initial 2.5e+08
- CD8_Tcells: initial 526800
- IL2: initial 1173
- Un_Dendritic_cells: initial 4.725e+07
- l_Dendritic_cells: initial 10
- CD4_Tcells: initial 1.0536e+06
- TGFb: initial 0
- Treg: initial 179500
- IL10: initial 0
- M: initial 0
- Chemo: initial 1

Reactions
1. Tumor_growth: (nothing) => Tumor_cells
   rate = Tumor_Microenvironment * function_for_tumor_growth(a, Tumor_cells, b)
2. NK_induced_tumor_death: Tumor_cells => (nothing)
   modifier: NK_cells (raises the rate)
   rate = Tumor_Microenvironment * function_for_induced_mass_action(c1, Tumor_cells, NK_cells)
3. CD8+_induced_tumor_death: Tumor_cells => (nothing)
   modifiers: CD8_Tcells, Treg, TGFb
   rate = Tumor_Microenvironment * function_for_CD8_tumor_death(d, Tumor_cells, CD8_Tcells, e, g1, Treg, TGFb, s1)
4. Chemotherapy_Tumor_death: Tumor_cells => (nothing)
   modifier: Chemo (raises the rate)
   rate = Tumor_Microenvironment * function_for_Chemo_induced_tumor_death(kT, Chemo, Tumor_cells)
5. NK_Cells_Production: (nothing) => NK_cells
   rate = Tumor_Microenvironment * Constant_flux__irreversible(b1)
6. NK_Cells_Turnover: NK_cells => (nothing)
   rate = Tumor_Microenvironment * dN * NK_cells
7. NK_Cells_death: NK_cells => (nothing)
   modifier: Tumor_cells (raises the rate)
   rate = Tumor_Microenvironment * function_for_induced_mass_action(c2, NK_cells, Tumor_cells)
8. IL2_NK_Cells_Stimulation: (nothing) => NK_cells
   modifier: IL2 (raises the rate)
   rate = Tumor_Microenvironment * function_for_IL2_NKcells_induction(pN, NK_cells, IL2, qN)
9. Chemo_NK_cells_death: NK_cells => (nothing)
   modifier: Chemo (raises the rate)
   rate = Tumor_Microenvironment * function_for_Chemo_induced_tumor_death(kT, Chemo, NK_cells)
10. CD8+Tcells_proliferation: (nothing) => CD8_Tcells
   modifiers: IL2 (raises the rate), l_Dendritic_cells (raises the rate), TGFb (lowers the rate)
   rate = Tumor_Microenvironment * function_for_CD8_Tcells_proliferation(a1, IL2, l_Dendritic_cells, mE, TGFb, s2, i1, d1)
11. CD8+Tcells_death: CD8_Tcells => (nothing)
   modifier: Tumor_cells (raises the rate)
   rate = Tumor_Microenvironment * function_for_induced_mass_action(c3, CD8_Tcells, Tumor_cells)
12. CD4_Tcells_Proliferation: (nothing) => CD4_Tcells
   modifiers: IL2 (raises the rate), l_Dendritic_cells, Un_Dendritic_cells (raises the rate), TGFb (lowers the rate)
   rate = Tumor_Microenvironment * function_for_CD4_T_cells_proliferation(a2, IL2, l_Dendritic_cells, Un_Dendritic_cells, mH, TGFb, s2, i1, d1)
13. CD4_Treg_conversion: CD4_Tcells => Treg
   modifier: TGFb (raises the rate)
   rate = Tumor_Microenvironment * function_for_CD4_to_Treg_conversion(r2, CD4_Tcells, TGFb, s3)
14. CD4_Tcells_Turnover: CD4_Tcells => (nothing)
   rate = Tumor_Microenvironment * dHT * CD4_Tcells
15. Chemo_CD4_Tcells_death: CD4_Tcells => (nothing)
   modifier: Chemo (raises the rate)
   rate = Tumor_Microenvironment * function_for_Chemo_induced_tumor_death(kGT, Chemo, CD4_Tcells)
16. Treg_Proliferation: (nothing) => Treg
   modifiers: IL2 (raises the rate), l_Dendritic_cells (raises the rate)
   rate = Tumor_Microenvironment * function_for_Treg_proliferation(a3, IL2, l_Dendritic_cells, mG, i1, d1)
17. Treg_Turnover: Treg => (nothing)
   rate = Tumor_Microenvironment * dGT * Treg
18. Chemo_Treg_death: Treg => (nothing)
   modifier: Chemo (raises the rate)
   rate = Tumor_Microenvironment * function_for_Chemo_induced_tumor_death(kGT, Chemo, Treg)
19. TGFb_production_Treg: (nothing) => TGFb
   modifier: Treg (raises the rate)
   rate = Tumor_Microenvironment * function_for_indirect_production(p1, Treg)
20. Chemo_induced_CD8+Tcells_death: CD8_Tcells => (nothing)
   modifier: Chemo (raises the rate)
   rate = Tumor_Microenvironment * function_for_Chemo_induced_tumor_death(kET, Chemo, CD8_Tcells)
21. Un_Dendritic_cells_proliferation: (nothing) => Un_Dendritic_cells
   modifiers: Tumor_cells (raises the rate), IL10 (lowers the rate), Treg (lowers the rate)
   rate = Tumor_Microenvironment * function_for_unlicensed_DC_production(p, Tumor_cells, IL10, i2, Treg, g2)
22. Dendritic_cell_licensing: Un_Dendritic_cells => l_Dendritic_cells
   rate = Tumor_Microenvironment * function_for_DC_licensing(r1, Un_Dendritic_cells, mH)
23. Un_Dendritic_cells_Turnover: Un_Dendritic_cells => (nothing)
   rate = Tumor_Microenvironment * dDU * Un_Dendritic_cells
24. Chemo_induced_Un_Dendritic_cells_death: Un_Dendritic_cells => (nothing)
   modifier: Chemo (raises the rate)
   rate = Tumor_Microenvironment * function_for_Chemo_induced_tumor_death(kDU, Chemo, Un_Dendritic_cells)
25. l_Dendritic_cells_Turnover: l_Dendritic_cells => (nothing)
   rate = Tumor_Microenvironment * dDL * l_Dendritic_cells
26. TGFb_Turnover: TGFb => (nothing)
   rate = Tumor_Microenvironment * dS * TGFb
27. TGFb_production_Tumor: (nothing) => TGFb
   modifier: Tumor_cells (raises the rate)
   rate = Tumor_Microenvironment * function_for_indirect_production(p2, Tumor_cells)
28. IL2_production: (nothing) => IL2
   modifiers: CD4_Tcells (raises the rate), IL10 (lowers the rate), TGFb (lowers the rate)
   rate = Tumor_Microenvironment * function_for_IL2_production(a4, CD4_Tcells, IL10, i3, TGFb, s4)
29. IL2_Turnover: IL2 => (nothing)
   rate = Tumor_Microenvironment * dI2 * IL2
30. IL10_production_Treg: (nothing) => IL10
   modifier: Treg (raises the rate)
   rate = Tumor_Microenvironment * function_for_indirect_production(p3, Treg)
31. IL10_production_Tumor: (nothing) => IL10
   modifier: Tumor_cells (raises the rate)
   rate = Tumor_Microenvironment * function_for_indirect_production(p4, Tumor_cells)
32. IL10_Turnover: IL10 => (nothing)
   rate = Tumor_Microenvironment * dI10 * IL10
33. Excretion_Drug_toxicity: M => (nothing)
   rate = Tumor_Microenvironment * dM * M

Functions
- Constant_flux__irreversible(v) = v
- function_for_IL2_production(a4, Ht, I10, i2, S, s4) = a4 * Ht / ((1 + I10 / i2) * (1 + S / s4))
- function_for_CD8_Tcells_proliferation(a1, I2, Dl, mE, S, s2, i1, d1) = a1 * I2 * Dl * mE / ((1 + S / s2) * (i1 + I2) * (d1 + Dl))
- function_for_indirect_production(a, M) = a * M
- function_for_Treg_proliferation(a3, I2, Dl, mG, i1, d1) = a3 * I2 * Dl * mG / ((i1 + I2) * (d1 + Dl))
- function_for_CD4_T_cells_proliferation(a2, I2, Dl, Du, mH, S, s2, i1, d1) = a2 * I2 * (Dl + Du) * mH / ((1 + S / s2) * (i1 + I2) * (d1 + Dl + Du))
- function_for_CD4_to_Treg_conversion(g2, Ht, S, s3) = g2 * Ht * S / (s3 + S)
- function_for_DC_licensing(r1, Du, mH) = r1 * Du / (1 + Du / mH)
- function_for_Chemo_induced_tumor_death(kT, M, T) = kT * (1 - exp(-M)) * T
- function_for_induced_mass_action(c, T, N) = c * T * N
- function_for_unlicensed_DC_production(p, T, I10, i2, Gt, g2) = p * T / ((1 + I10 / i2) * (1 + Gt / g2))
- function_for_tumor_growth(a, T, b) = a * T * (1 - b * T)
- function_for_IL2_NKcells_induction(pN, N, I2, qN) = pN * N * I2 / (qN + I2)
- function_for_CD8_tumor_death(d, T, Et, e, g1, Gt, S, s1) = d * T * Et / (Et + e * T) * 1 / (1 + g1 * Gt / Et * (1 + S / s1))

Parameters
a = 0.431 1/d; b = 1.02e-09 dimensionless; a1 = 16 1/d; mH = 1.0536e+06 dimensionless; dDU = 0.14 1/d; kDU = 0.05 1/d; dDL = 0.5 1/d; a2 = 1.9 1/d; r2 = 0.022 1/d; s3 = 34000 dimensionless; c1 = 3.177e-13 1/(Cells*d); e = 1.2 dimensionless
g1 = 1.2 dimensionless; kT = 0.9 1/d; b1 = 3.12188e+06 1/d; dN = 0.0125 1/d; c2 = 3.177e-13 1/(Cells*d); pN = 0.0668 1/d; kN = 0.6 1/d; qN = 250360 dimensionless; s2 = 580000 dimensionless; i1 = 4909 dimensionless; d1 = 579579 dimensionless; c3 = 3.42e-10 1/(Cells*d)
mE = 526800 dimensionless; kET = 0.6 1/d; p = 0.1 1/d; i2 = 1200 dimensionless; g2 = 2e+07 Cells; r1 = 0.5 1/d; d = 0.9 1/d; dHT = 0.1 1/d; kHT = 0.6 dimensionless; p3 = 4.2e-05 1/(Cells*d); p4 = 3.9e-07 1/(Cells*d); dI10 = 20 1/d
dM = 0.9 1/d; p1 = 0.00036 1/(Cells*d); p2 = 0.0022 1/(Cells*d); dS = 14.3 1/d; a4 = 0.278 1/(Cells*d); i3 = 2250 dimensionless; s4 = 18000 dimensionless; dI2 = 14.3 1/d; s1 = 0 dimensionless; kGT = 0.6 dimensionless; a3 = 3.6 1/d; mG = 175900 dimensionless
dGT = 0.1 1/d; vE = 1 dimensionless; w1 = 3.5e+06 dimensionless; vM = 1 dimensionless; w2 = 0.5 dimensionless